SynGO synapse annotation of Rpl13a
Organism: Mus musculus
Type: Gene Ontology causal activity model
Rationale: Suppl. Table S1 row 3370. Experimental description: "In-depth protein profiling of the postsynaptic density from mouse hippocampus using data-independent acquisition proteomics."

Annotated activities:
1. activity of Rpl13a [PMID 25211037]
   occurs in: synapse (part of hippocampal formation) [PMID 25211037]

Gene products: Rpl13a